Nitric Oxide-cGMP Signaling Stimulates Erythropoiesis through Multiple Lineage-Specific Transcription Factors: Clinical Implications and a Novel Target for Erythropoiesis
Nitric Oxide-cGMP Signaling Stimulates Erythropoiesis through Multiple Lineage-Specific Transcription Factors: Clinical Implications and a Novel Target for Erythropoiesis. Tohru Ikuta, et al. PLoS One. 2016;11(1):e0144561. PMC4699757, F7

While the current study has shown hematologic effects of NO-cGMP signaling on RBCs and leukocytes, the molecular actions of HU are yet to be elucidated. NO may be generated when HU is metabolized in the liver (pathway 1). HU may reduce leukocyte counts by inhibiting DNA synthesis through ribonucleotide reductase (pathway 2) [] or GM-CSF (pathway 3) []. cGMP induces HbF expression [] and inhibition of ribonucleotide reductase may account in part for leukocyte reduction and HbF induction []. This study suggests that cGMP may also be associated with a rise in total hemoglobin (Hb) and a decrease in leukocyte count. Solid lines represent molecular actions noted in the literature and dotted lines indicate those examined in this study.

Candidate Homo sapiens genes, from OCR of the figure and alias matching: SGCB, CSF2
